Causal activity model. Organism: Mus musculus.

1. activity of Npr2 [mutant phenotype: PMID 29199951]
   part of: response to fibroblast growth factor [PMID 29199951]
2. activity of Npr2 [mutant phenotype: PMID 29199951]
   part of: bone growth [PMID 29199951]
3. guanylate cyclase activity, enabled by Npr2 [direct assay: PMID 29199951]

Gene products: Npr2

Model: Npr2 mouse PMID:29199951